An enzyme

## Reaction
* (3S)-2,3-epoxy-2,3-dihydrosqualene = shionone

## Reactions in KEGG
* (S)-2,3-Epoxysqualene <=> Shionone (R09906)

## Substrates
* (3S)-2,3-epoxy-2,3-dihydrosqualene

## Products
* shionone

Name of this enzyme: shionone synthase
EC 5.4.99.46
Class: Isomerases > Intramolecular transferases > Transferring other groups
Systematic name: (3S)-2,3-epoxy-2,3-dihydrosqualene mutase (cyclizing, shionone-forming)

## Comment
* The enzyme gives traces of four other triterpenoids

## Orthologs
* shionone synthase (SHS, K21940)

## History
* EC 5.4.99.46 created 2011

## References
* Sawai S et al. Molecular characterization of an oxidosqualene cyclase that yields shionone, a unique tetracyclic triterpene ketone of Aster tataricus. FEBS Lett 585:1031-6 (2011) PMID:21377465
